microRNA: hsa-miR-1273e
Species: Mus musculus
Database: miRTarBase
Content: experimentally tested microRNA to target interactions; genes are those of the organism named

Weak evidence from HITS-CLIP聽, PMID 24038734 (2):
Cd99, Gnl3l
